Transport systems of one family in the Transporter Classification Database (Putative transport proteins).

Membrane protein of unknown function but with a distinct symmetical structure of 8 + 8 TMSs where both halves of the protein have a 2 + 6 TMS arrangement.
Example: MP of Octopus bimaculoides
Protein: XP_014785377.1 - PREDICTED: uncharacterized protein LOC106880078 isoform X3 - Octopus bimaculoides - 16 TMS

Uncharacterized protein of 548 aas and 7 clustered TMSs near the C-terminus.
Example: UP of Branchiostoma belcheri (Belcher's lancelet)
Protein: XP_019646233.1 - PREDICTED: uncharacterized protein LOC109486785 - Branchiostoma belcheri - 7 TMS

Uncharacterized protein of 326 aas and 8 TMSs.
Example: UP of Dendronephthya gigantea
Protein: XP_028404453.1 - uncharacterized protein LOC114527066 - Dendronephthya gigantea - 7 TMS

Uncharacterized protein of 368 aas and 8 TMSs in a 2 + 6 TMS arrangement.
Example: UP of Varroa destructor (honeybee mite)
Protein: XP_022666325.1 - uncharacterized protein LOC111252518 isoform X1 - Varroa destructor - 8 TMS

Transmembrane protein 121B-like of 341 aas and 8 TMSs in a 2 + 6 TMS arrangement. This protein brings up member of TC family 9.B.440 with good alignments but poor scores. These two families are possibly derived from a common ancestral protein and therefore comprise a superfamily.
Example: TMP of Diaphorina citri (Asian citrus psyllid)
Protein: XP_026676671.1 - transmembrane protein 121B-like - Diaphorina citri - 7 TMS

Cat eye syndrome critical region protein 6-like proteinof 341 aas and 8 TMSs.
Example: CES6 of Plakobranchus ocellatus
Protein: GFO39147.1 - cat eye syndrome critical region protein 6-like protein - Plakobranchus ocellatus - 8 TMS

Uncharacterized protein of 589 aas and 16 TMSs in an 8 + 8 TMS arrangement.
Example: UP of Haliotis rubra (blacklip abalone)
Protein: XP_046544500.1 - uncharacterized protein LOC124254698 - Haliotis rubra - 16 TMS

The entry described above is The Symetrical 8 + 8 TMS Protein (S88P) Family (TC 9.B.441).